Organism: Vibrio vulnificus CMCP6
Source: RegPrecise 3
Regulator type: Transcription factor
Regulation mode: repressor
Size: 9 genes in 3 operons
Method: comparative genomics reconstruction; positions are relative to the first gene's start codon

Regulated operons:
- trpE-trpD_a-trpD_b-trpC-trpB-trpA. Site: TGCACTAGTTAACTAGTACA at -355 (score 6.6). Genes: trpE (VV1_3064): Anthranilate synthase, aminase component (EC 4.1.3.27); trpD_a (VV1_3065): Anthranilate synthase, amidotransferase component (EC 4.1.3.27); trpD_b (VV1_3066): Anthranilate phosphoribosyltransferase (EC 2.4.2.18); trpC (VV1_3067): Indole-3-glycerol phosphate synthase (EC 4.1.1.48) / Phosphoribosylanthranilate isomerase (EC 5.3.1.24); trpB (VV1_3068): Tryptophan synthase beta chain (EC 4.2.1.20); trpA (VV1_3069): Tryptophan synthase alpha chain (EC 4.2.1.20).
- tnaA-tnaB. Site: CATACTAGTTTATTAGTACA at -192 (score 5.5). Genes: tnaA (VV20854): Tryptophanase (EC 4.1.99.1); tnaB (VV20855): Tryptophan-specific transport protein.
- COG0733. Site: TGTACTAGCTAACTAGTTCA at -38 (score 6.3). Genes: COG0733 (VV1_1834): Predicted tryptophan transporter, SNF family.

Regulon: TrpR regulon
Biological process: Tryptophan biosynthesis
Effector: Tryptophan
Regulator family: TrpR
Regulator locus tag: VV1_0489
Regulog: TrpR - Vibrionales
